A biochemical reaction

[Equation]
2 trans,trans-Farnesyl diphosphate <=> Diphosphate + Presqualene diphosphate

[Compounds]
* Diphosphate (C00013, H4P2O7)
* trans,trans-Farnesyl diphosphate (C00448, C15H28O7P2)
* Presqualene diphosphate (C03428, C30H52O7P2)

[Substrate-product pairs]
* trans,trans-Farnesyl diphosphate / Presqualene diphosphate (RC00362)

[Pathways]
* Steroid biosynthesis (map00100)
* Carotenoid biosynthesis (map00906)
* Sesquiterpenoid and triterpenoid biosynthesis (map00909)
* Metabolic pathways (map01100)
* Biosynthesis of secondary metabolites (map01110)

[Modules]
* Cholesterol biosynthesis, FPP => cholesterol (M00101)
* Ergocalciferol biosynthesis, FPP => ergosterol/ergocalciferol (M00102)
* Staphyloxanthin biosynthesis, bacteria, farnesyl-PP => staphyloxanthin (M01038)

The reaction described above: farnesyl-diphosphate:farnesyl-diphosphate farnesyltransferase
KEGG reaction R00702

[Enzymes]
* presqualene diphosphate synthase (EC 2.5.1.103)
* squalene synthase (EC 2.5.1.21)
* 4,4'-diapophytoene synthase (EC 2.5.1.96)

[Orthologs]
* farnesyl-diphosphate farnesyltransferase (FDFT1, K00801): human FDFT1; budding yeast ERG9; Arabidopsis SQS1, SQS2
* 4,4'-diapophytoene synthase (crtM, K10208)

[Comment]
* the first step of two-step reaction (R06223, R00702+R02872)
* the first step of two-step reaction (R07652, R00702+R09793)

[Cross-references]
* RHEA: 22675
